zic3 (ZFIN:ZDB-GENE-030708-2)
GO-CAM causal activity model. Organism: Danio rerio.

Annotated activities:
- zic3 acts causally upstream of or within determination of left/right symmetry [PMID 22285814]
- zic3 acts causally upstream of or within anterior/posterior axis specification [PMID 22285814]
- zic3 acts causally upstream of or within anterior/posterior pattern specification [PMID 11748837]